One subsystem of Published model iCR744, a genome-scale metabolic model of an organism that the file does not name: 3 reactions and 4 genes.
The model file names no subsystems; reactions are grouped by the subsystem or pathway that their identifiers have in BiGG, VMH, KEGG or MetaCyc, so a group may be only a fragment of its pathway.

- 3pg + nad ⇌ 3php + h + nadh in the cytoplasm. phosphoglycerate dehydrogenase, encoded by Rfer_1248 or Rfer_1867.
- h + hpyr + nadh ⇌ glyc-R + nad in the cytoplasm. glycerate dehydrogenase, encoded by Rfer_2996.
- ser-L + thf → gly + h2o + mlthf in the cytoplasm. glycine hydroxymethyltransferase, encoded by Rfer_2658.

Subsystem: Glycine, serine, alanine, and threonine metabolism